Smpdl3a, sphingomyelin phosphodiesterase, acid-like 3A (Rattus norvegicus)

Lipid-related gene in the LIPID MAPS Proteome Database (LMP013122). Gene ID 294422. UniProt Q641Z7.

Map Location: 20q11
EC Number: 3.1.4.-
Similarity: Belongs to the acid sphingomyelinase family
Subcellular Location: Secreted .
GO function: hydrolase activity, acting on glycosyl bonds (IEA); sphingomyelin phosphodiesterase activity (IEA)
GO process: sphingomyelin catabolic process (IEA)
GO component: extracellular space (IEA)
Domains: Acid sphingomyelinase-like phosphodiesterase, predicted; Calcineurin-like phosphoesterase domain, apaH type; Metallo-dependent phosphatase-like